MNXR200411: reaction in the MetaNetX namespace

Reaction: (L-valyl)adenylate (MNXM1559614) + a tRNAIle (MNXM90879) = an L-valyl-[tRNAIle] (MNXM1563164) + AMP (MNXM728294)
Not balanced or not checked.
Compounds:
- (L-valyl)adenylate (MNXM1559614; metacycM:CPD-25317), C15H23N6O8P, charge 0, SMILES CC(C)[C@H]([NH3+])C(=O)OP(=O)([O-])OC[C@H]1O[C@@H](N2C=NC3=C(N)N=CN=C32)[C@H](O)[C@@H]1O
- a tRNAIle (MNXM90879; metacycM:ILE-tRNAs), C28H34N11O21P3*, charge -3, SMILES [*]OP(=O)([O-])OC[C@H]1O[C@@H](N2C=CC(N)=NC2=O)[C@H](O)[C@@H]1OP(=O)([O-])OC[C@H]1O[C@@H](N2C=CC(N)=NC2=O)[C@H](O)[C@@H]1OP(=O)([O-])OC[C@H]1O[C@@H](N2C=NC3=C(N)N=CN=C32)[C@H](O)[C@@H]1O
- an L-valyl-[tRNAIle] (MNXM1563164; metacycM:Valyl-tRNAIle), C33H44N12O22P3*, charge -2, SMILES [*]OP(=O)([O-])OC[C@H]1O[C@@H](N2C=CC(N)=NC2=O)[C@H](O)[C@@H]1OP(=O)([O-])OC[C@H]1O[C@@H](N2C=CC(N)=NC2=O)[C@H](O)[C@@H]1OP(=O)([O-])OC[C@H]1O[C@@H](N2C=NC3=C(N)N=CN=C32)[C@H](OC(=O)[C@@H]([NH3+])C(C)C)[C@@H]1O
- AMP (MNXM728294; chebi:456215), C10H12N5O7P, charge -2, SMILES NC1=NC=NC2=C1N=CN2[C@@H]1O[C@H](COP(=O)([O-])[O-])[C@@H](O)[C@H]1O

The same reaction in each source database:
- MetaCyc RXN-23943: (L-valyl)adenylate + a tRNAIle => an L-valyl-[tRNAIle] + AMP + H+
